OptFlux repository model iIN800: Pyrimidine metabolism
Organism: Saccharomyces cerevisiae S288C
35 reactions and 24 genes.

- thioredoxin disulfide_C6H7NO2S2R2 + NADPH_C21H30N7O17P3 → thioredoxin dithiol_C6H9NO2S2R2 + NADP(+)_C21H28N7O17P3 in the cytosol. Thioredoxin reductase 1 (EC 1.8.1.9), encoded by TRR1 [YDR353W].
- thioredoxin disulfide_C6H7NO2S2R2 + NADPH_C21H30N7O17P3 → thioredoxin dithiol_C6H9NO2S2R2 + NADP(+)_C21H28N7O17P3 in the mitochondria. Thioredoxin reductase 2, mitochondrial (EC 1.8.1.9), encoded by TRR2 [YHR106W].
- GTP_C10H16N5O14P3 + cytidine_C9H13N3O5 → GDP_C10H15N5O11P2 + CMP_C9H14N3O8P in the cytosol. Uridine kinase (EC 2.7.1.48), encoded by URK1 [YNR012W].
- ATP_C10H16N5O13P3 + CMP_C9H14N3O8P ⇌ ADP_C10H15N5O10P2 + CDP_C9H15N3O11P2 in the cytosol. Cytidylate kinase (EC 2.7.4.14), no gene assigned.
- ATP_C10H16N5O13P3 + dTMP_C10H15N2O8P ⇌ ADP_C10H15N5O10P2 + dTDP_C10H16N2O11P2 in the cytosol. Thymidylate kinase (EC 2.7.4.9), encoded by CDC8 [YJR057W].
- ATP_C10H16N5O13P3 + dCMP_C9H14N3O7P ⇌ dCDP_C9H15N3O10P2 + ADP_C10H15N5O10P2 in the cytosol. Cytidylate kinase (EC 2.7.4.14), no gene assigned.
- UMP_C9H13N2O9P + ATP_C10H16N5O13P3 ⇌ ADP_C10H15N5O10P2 + UDP_C9H14N2O12P2 in the cytosol. Uridylate kinase (EC 2.7.4.-), encoded by URA6 [YKL024C].
- UTP_C9H15N2O15P3 + ATP_C10H16N5O13P3 + L-glutamine_C5H10N2O3 → ADP_C10H15N5O10P2 + phosphate_H3O4P + L-glutamate_C5H9NO4 + CTP_C9H16N3O14P3 in the cytosol. CTP synthase 2 (EC 6.3.4.2), encoded by URA8 [YJR103W].
- thymidine_C10H14N2O5 + phosphate_H3O4P ⇌ 2-deoxyribose 1-phosphate_C5H11O7P + thymine_C5H6N2O2 in the cytosol. Purine nucleoside phosphorylase (EC 2.4.2.1), encoded by PNP1 [YLR209C].
- deoxyuridine_C9H12N2O5 + phosphate_H3O4P ⇌ 2-deoxyribose 1-phosphate_C5H11O7P + uracil_C4H4N2O2 in the cytosol. Purine nucleoside phosphorylase (EC 2.4.2.1), encoded by PNP1 [YLR209C].
- uracil_C4H4N2O2 + 5-phospho-alpha-D-ribose 1-diphosphate_C5H13O14P3 → UMP_C9H13N2O9P + diphosphate_H4O7P2 in the cytosol. Uracil phosphoribosyltransferase (EC 2.4.2.9), encoded by FUR1 [YHR128W].
- 5-phospho-alpha-D-ribose 1-diphosphate_C5H13O14P3 + orotate_C5H4N2O4 ⇌ diphosphate_H4O7P2 + orotidine 5'-phosphate_C10H13N2O11P in the cytosol. Orotate phosphoribosyltransferase 1 (EC 2.4.2.10), encoded by URA5 [YML106W].
- orotidine 5'-phosphate_C10H13N2O11P → UMP_C9H13N2O9P + CO2_CO2 in the cytosol. Orotidine 5'-phosphate decarboxylase (EC 4.1.1.23), encoded by URA3 [YEL021W].
- 5-phospho-alpha-D-ribose 1-diphosphate_C5H13O14P3 + orotate_C5H4N2O4 ⇌ diphosphate_H4O7P2 + orotidine 5'-phosphate_C10H13N2O11P in the cytosol. Orotate phosphoribosyltransferase 2 (EC 2.4.2.10), encoded by URA10 [YMR271C].
- D-ribose 5-phosphate_C5H11O8P + uracil_C4H4N2O2 ⇌ pseudouridine 5'-phosphate_C9H13N2O9P in the cytosol. tRNA pseudouridine synthase 4 (EC 5.4.99.-), encoded by PUS4 [YNL292W].
- D-ribose 5-phosphate_C5H11O8P + uracil_C4H4N2O2 ⇌ pseudouridine 5'-phosphate_C9H13N2O9P in the cytosol. tRNA pseudouridine synthase 2 (EC 5.4.99.-), encoded by PUS2 [YGL063W].
- D-ribose 5-phosphate_C5H11O8P + uracil_C4H4N2O2 ⇌ pseudouridine 5'-phosphate_C9H13N2O9P in the cytosol. tRNA pseudouridine synthase 1 (EC 5.4.99.-), encoded by PUS1 [YPL212C].
- D-ribose 5-phosphate_C5H11O8P + uracil_C4H4N2O2 ⇌ pseudouridine 5'-phosphate_C9H13N2O9P in the cytosol. tRNA pseudouridine synthase 3 (EC 5.4.99.-), encoded by DEG1 [YFL001W].
- dUTP_C9H15N2O14P3 → dUMP_C9H13N2O8P + diphosphate_H4O7P2 in the cytosol. Deoxyuridine 5'-triphosphate nucleotidohydrolase (EC 3.6.1.23), encoded by DUT1 [YBR252W].
- dCMP_C9H14N3O7P ⇌ NH3_H3N + dUMP_C9H13N2O8P in the cytosol. Deoxycytidylate deaminase (EC 3.5.4.12), encoded by DCD1 [YHR144C].
- 5,10-methylenetetrahydrofolate_C20H23N7O6 + dUMP_C9H13N2O8P → dihydrofolate_C19H21N7O6 + dTMP_C10H15N2O8P in the cytosol. Thymidylate synthase (EC 2.1.1.45), encoded by CDC21 [YOR074C].
- NH3_H3N + UTP_C9H15N2O15P3 + ATP_C10H16N5O13P3 → ADP_C10H15N5O10P2 + phosphate_H3O4P + CTP_C9H16N3O14P3 in the cytosol. CTP synthase 2 (EC 6.3.4.2), encoded by URA8 [YJR103W].
- NH3_H3N + UTP_C9H15N2O15P3 + ATP_C10H16N5O13P3 → ADP_C10H15N5O10P2 + phosphate_H3O4P + CTP_C9H16N3O14P3 in the cytosol. CTP synthase 1 (EC 6.3.4.2), encoded by URA7 [YBL039C].
- cytosine_C4H5N3O → NH3_H3N + uracil_C4H4N2O2 in the cytosol. Cytosine deaminase (EC 3.5.4.1), encoded by FCY1 [YPR062W].
- thymidine_C10H14N2O5 + ATP_C10H16N5O13P3 → ADP_C10H15N5O10P2 + dTMP_C10H15N2O8P in the cytosol. Thymidine (deoxyuridine) kinase (EC 2.7.1.21), no gene assigned.
- cytidine_C9H13N3O5 → NH3_H3N + uridine_C9H12N2O6 in the cytosol. Cytidine deaminase (EC 3.5.4.5), encoded by CDD1 [YLR245C].
- ATP_C10H16N5O13P3 + uridine_C9H12N2O6 → ADP_C10H15N5O10P2 + UMP_C9H13N2O9P in the cytosol. Uridine kinase (EC 2.7.1.48), encoded by URK1 [YNR012W].
- GTP_C10H16N5O14P3 + uridine_C9H12N2O6 → GDP_C10H15N5O11P2 + UMP_C9H13N2O9P in the cytosol. Uridine kinase (EC 2.7.1.48), encoded by URK1 [YNR012W].
- deoxycytidine_C9H13N3O4 → deoxyuridine_C9H12N2O5 + NH3_H3N in the cytosol. Cytidine deaminase (EC 3.5.4.5), encoded by CDD1 [YLR245C].
- deoxyuridine_C9H12N2O5 + ATP_C10H16N5O13P3 → ADP_C10H15N5O10P2 + dUMP_C9H13N2O8P in the cytosol. Thymidine (deoxyuridine) kinase (EC 2.7.1.21), no gene assigned.
- L-aspartate_C4H7NO4 + carbamoyl phosphate_CH4NO5P → N-carbamoyl-L-aspartate_C5H8N2O5 + phosphate_H3O4P in the cytosol. Aspartate carbamoyltransferase (EC 2.1.3.2), encoded by URA2 [YJL130C].
- N-carbamoyl-L-aspartate_C5H8N2O5 ⇌ (S)-dihydroorotate_C5H6N2O4 in the cytosol. Dihydroorotase (EC 3.5.2.3), encoded by URA4 [YLR420W].
- (S)-dihydroorotate_C5H6N2O4 + oxygen ⇌ hydrogen peroxide_H2O2 + orotate_C5H4N2O4 in the cytosol. Dihydroorotate dehydrogenase (EC 1.3.3.1), encoded by URA1 [YKL216W].
- (S)-dihydroorotate_C5H6N2O4 [cytosol] + ubiquinone-9_C54H82O4 [mitochondria] ⇌ ubiquinol [mitochondria] + orotate_C5H4N2O4 [cytosol]. Dihydroorotate dehydrogenase (EC 1.3.3.1), encoded by URA1 [YKL216W].
- UTP_C9H15N2O15P3 + ATP_C10H16N5O13P3 + L-glutamine_C5H10N2O3 → ADP_C10H15N5O10P2 + phosphate_H3O4P + L-glutamate_C5H9NO4 + CTP_C9H16N3O14P3 in the cytosol. CTP synthase 1 (EC 6.3.4.2), encoded by URA7 [YBL039C].